Text mining of the figure suggests these Homo sapiens genes: STAT3, TNF, ARG1, IL19

Caption: Schematic illustration of PL720 cascade targeted therapy for MI/R in mice. When PL720 is administered at ischemia‐ reperfusion phase, it effectively targets the site of injury. Upon reaching the lesion site, the encapsulated L‐arginine is released to facilitate the production of NO for timely vasodilation. Simultaneously, the slow‐released FTY720 within the injured myocardium activates the AKT pathway in cardiomyocytes to alleviate cardiomyocyte apoptosis. When administered at the late perfusion inflammation phase, the PL720 captured monocyte (monocyte‐PL720 aggregates) is recruited to the heart lesion. Recruited monocytes in the heart differentiate into macrophages, and subsequently, the macrophages phagocytize PL720. With the sustained release of FTY720, the STAT3 signaling pathway of macrophages is activated, thereby promoting macrophage polarization. This process reduces sprouting vessel degeneration caused by long M1 subtype macrophages while increasing M2 subtype macrophages to promote the maturation and quiescence of sprouting vessels.
Paper: Platelet Membrane Nanocarriers Cascade Targeting Delivery System to Improve Myocardial Remodeling Post Myocardial Ischemia–Reperfusion Injury. Xuan Xu, et al. Adv Sci (Weinh). 2024 Apr;11(16):2308727. PMC11040350, F1
Pathway figure: Platelet Membrane Nanocarriers Cascade Targeting Delivery System to Improve Myocardial Remodeling Post Myocardial Ischemia–Reperfusion Injury
